Complex: Pyruvate decarboxylation complex, PDC1 variant
Organism: Saccharomyces cerevisiae S288C
Complex Portal accession: CPX-26770
Assembly: Homotetramer

Principal pyruvate decaroboxylase complex (see also CPX-26771 and CPX-26772). Responsible for catalyzing the nonoxidative conversion of pyruvate to acetaldehyde (the direct precursor to ethanol) and carbon dioxide during alcoholic fermentation. Also involved in the decarboxylation of the more complex 2-oxo acids, primarily amino acids, which involves transamination to 2-oxo acids (step 1), and the reduction of resulting aldehydes to alcohols (step 3). Pyruvate decarboxylases are key biocatalysts in chemoenzymatic synthesis, used both in fermentation processes and in vitro applications, including the production of ephedrine, vitamin E, and phenylethanol (rose aroma).

Properties: Forms a compact homotetramer organized as a dimer of dimers with 2-fold symmetry. Within each dimer, subunit contacts involve residues from the alpha and gamma domains, whereas interdimer contacts within the tetramer occur predominantly between the beta domains.

Gene Ontology: pyruvate fermentation to ethanol (GO:0019655); cytoplasm (GO:0005737); nucleus (GO:0005634); aromatic amino acid family catabolic process to alcohol via Ehrlich pathway (GO:0000949); pyruvate decarboxylase activity (GO:0004737); catalytic complex (GO:1902494)

Components:
1. magnesium(2+) (CHEBI:18420), 4 copies
2. thiamine(1+) diphosphate(3-) (CHEBI:58937), 4 copies
3. PDC1 (Pyruvate decarboxylase isozyme 1, UniProt P06169), 4 copies

EC: 4.1.1.72, 4.1.1.74, 4.1.1.43
Rhea reactions: RHEA:45484, RHEA:18017, RHEA:54360, RHEA:54356, RHEA:21108, RHEA:14185, RHEA:54368, RHEA:54364, RHEA:50312, RHEA:55072
PDB structures: 2W93, 2VK8, 2VK1
Evidence: physical interaction evidence used in manual assertion (ECO:0000353); wwpdb:1PVD
References: PMID 9655924, PMID 26253003, PMID 18281432